Tiotropium and olodaterol
KEGG drug D10744
Also called: Spiolto (TN)

[Properties]
- Component: Tiotropium bromide hydrate, (Olodaterol hydrochloride | Olodaterol)

[Efficacy]
- Bronchodilator

[Diseases]
- Chronic obstructive pulmonary disease

[Metabolism]
- Enzyme: UGT

[Class]
- Metabolizing enzyme substrate
- DG02924  UGT substrate

[Classification]
- Anatomical Therapeutic Chemical (ATC) classification > R RESPIRATORY SYSTEM > R03 DRUGS FOR OBSTRUCTIVE AIRWAY DISEASES > R03A ADRENERGICS, INHALANTS > R03AL Adrenergics in combination with anticholinergics incl. triple combinations with corticosteroids > R03AL06 Olodaterol and tiotropium bromide
- Anatomical Therapeutic Chemical (ATC) classification > R RESPIRATORY SYSTEM > R03 DRUGS FOR OBSTRUCTIVE AIRWAY DISEASES > R03B OTHER DRUGS FOR OBSTRUCTIVE AIRWAY DISEASES, INHALANTS > R03BB Anticholinergics > R03BB54 Tiotropium bromide, combinations
- USP drug classification > Respiratory Tract/Pulmonary Agents > Bronchodilator Combinations > Olodaterol/ Tiotropium Bromide
- Therapeutic category of drugs in Japan > 2  Agents affecting individual organs > 22  Respiratory organ agents > 225  Bronchodilators > 2259  Others
- Drug groups > Metabolizing enzyme substrate > DG02924  UGT substrate
- New drug approvals in Japan [br08318.html] > Drugs with new active ingredients
- Drug metabolizing enzymes and transporters [br08309.html] > Drug metabolizing enzymes

[Comment]
- Olodaterol is eliminated by glucuronidation and O-demethylation.
- Therapeutic category: 2259
- ATC code: R03AL06 R03BB54
- Product: D10744<JP/US>

[Cross-references]
- PubChem: 254741705
